Thermodynamics of the reactions of guanosine phosphorylase (EC 2.4.2.15), NIST TECRDB

guanosine(aq) + orthophosphate(aq) = guanine(aq) + D-ribose 1-phosphate(aq)
  Yamada E.W.; J. Biol. Chem.; 236 3043 (1961). Method: spectrophotometry. Buffer: phosphate.
  - K' 0.019, T 310.15 K, pH 7, rating C